ModelSEED biochemistry: transport reactions without an EC number (part 5 of 32)

5116 reactions.

H+ [outside] + L-Fucose [outside] <=> H+ [inside] + L-Fucose [inside]
  L-fucose transport via proton symport (periplasm), rxn08541; BiGG FUCt, FUCtpp; Rhea 29023, 29024, 29025, 29026; also called L-Fucose transport in via proton symport; L-fucose transport via proton symport; Transport of L-fucose; obsolete duplicate of rxn05691, rxn29075
2 H+ [outside] + Fumarate [outside] <=> 2 H+ [inside] + Fumarate [inside]
  TRANS-RXN-121B.cp, rxn08542; MetaCyc TRANS-RXN0-553; BiGG FUMt2_2, FUMt2_2pp; Rhea 29331, 29332, 29333, 29334; also called Fumarate transport via proton symport (2 H); fumarate:proton symport
3 H+ [outside] + Fumarate [outside] <=> 3 H+ [inside] + Fumarate [inside]
  Fumarate transport via proton symport (3 H) (periplasm), rxn08543; MetaCyc TRANS-RXN-299; BiGG FUMt2_3, FUMt2_3pp, FUMt4; also called Fumarate transport via proton symport (3 H)
Fumarate [inside] <=> Fumarate [outside]
  Fumarate transport via diffusion (extracellular to periplasm), rxn08544; BiGG FUMtex; also called EX_fum_e; Fumarate transport via diffusion
Glucose-1-phosphate [inside] <=> Glucose-1-phosphate [outside]
  D-glucose 1-phosphate transport via diffusion, rxn08545; BiGG G1Ptex
H2O [inside] + ATP [inside] + Glycerophosphocholine [outside] => ADP [inside] + Phosphate [inside] + H+ [inside] + Glycerophosphocholine [inside]
  sn-glycerol-3-phosphocholine transport via ABC system (periplasm), rxn08553; dG'0 -6.3 +/- 0.1 kcal/mol (eQuilibrator); BiGG G3PCabcpp; also called sn-glycerol-3-phosphocholine transport via ABC system
Glycerophosphocholine [inside] <=> Glycerophosphocholine [outside]
  glycero-3-phosphocholine transport via diffusion (extracellular to periplasm), rxn08554; BiGG G3PCt, G3PCtex; Rhea 32911, 32912, 32913, 32914; also called glycero-3-phosphocholine transport; glycero-3-phosphocholine transport via diffusion
H2O [inside] + ATP [inside] + Glycerophosphoethanolamine [outside] => ADP [inside] + Phosphate [inside] + H+ [inside] + Glycerophosphoethanolamine [inside]
  sn-glycerol-3-phosphoethanolamine transport via ABC system (periplasm), rxn08559; dG'0 -6.3 +/- 0.1 kcal/mol (eQuilibrator); BiGG G3PEabcpp; also called sn-glycerol-3-phosphoethanolamine transport via ABC system
Glycerophosphoethanolamine [inside] <=> Glycerophosphoethanolamine [outside]
  glycero-3-phosphoethanolamine transport via diffusion (extracellular to periplasm), rxn08560; BiGG G3PEtex; also called glycero-3-phosphoethanolamine transport via diffusion
H2O [inside] + ATP [inside] + Glycerophosphoglycerol [outside] => ADP [inside] + Phosphate [inside] + H+ [inside] + Glycerophosphoglycerol [inside]
  sn-glycerol-3-phosphoglycerol transport via ABC system (periplasm), rxn08561; dG'0 -6.3 +/- 0.1 kcal/mol (eQuilibrator); BiGG G3PGabcpp; also called sn-glycerol-3-phosphoglycerol transport via ABC system
Glycerophosphoglycerol [inside] <=> Glycerophosphoglycerol [outside]
  glycerophoglycerol transport via diffusion (extracellular to periplasm), rxn08562; BiGG G3PGtex; also called glycerophoglycerol transport via diffusion
H2O [inside] + ATP [inside] + sn-glycero-3-Phospho-1-inositol [outside] => ADP [inside] + Phosphate [inside] + H+ [inside] + sn-glycero-3-Phospho-1-inositol [inside]
  sn-glycerol-3-phosphoethanolamine transport via ABC system (periplasm), rxn08563; dG'0 -6.3 +/- 0.1 kcal/mol (eQuilibrator); BiGG G3PIabcpp; also called sn-glycerol-3-phosphoethanolamine transport via ABC system
sn-glycero-3-Phospho-1-inositol [inside] <=> sn-glycero-3-Phospho-1-inositol [outside]
  glycero-3-phospho-1-inositol transport via diffusion (extracellular to periplasm), rxn08564; BiGG G3PIt, G3PItex; Rhea 32915, 32916, 32917, 32918; also called glycero-3-phospho-1-inositol transport; glycero-3-phospho-1-inositol transport via diffusion
H2O [inside] + ATP [inside] + Glycerophosphoserine [outside] => ADP [inside] + Phosphate [inside] + H+ [inside] + Glycerophosphoserine [inside]
  sn-glycerol-3-phosphoserine transport via ABC system (periplasm), rxn08565; dG'0 -6.3 +/- 0.1 kcal/mol (eQuilibrator); BiGG G3PSabcpp; also called sn-glycerol-3-phosphoserine transport via ABC system
Glycerophosphoserine [inside] <=> Glycerophosphoserine [outside]
  glycerophosphserine transport via diffusion (extracellular to periplasm), rxn08566; BiGG G3PStex; also called glycerophosphserine transport via diffusion
2 Phosphate [inside] + D-glucose-6-phosphate [outside] <=> 2 Phosphate [outside] + D-glucose-6-phosphate [inside]
  Glucose-6-phosphate transport via phosphate antiport (periplasm), rxn08569; BiGG G6Pt6_2; also called Glucose-6-phosphate transport via phosphate antiport; obsolete duplicate of rxn05563
D-glucose-6-phosphate [inside] <=> D-glucose-6-phosphate [outside]
  glucose 6-phosphate transport via diffusion (extracellular to periplasm), rxn08570; BiGG G6Pt6_2pp, G6Pter, G6Ptex; also called Glucose-6-phosphate transport via phosphate antiport; glucose 6-phosphate transport via diffusion
D-Galactose 1-phosphate [inside] <=> D-Galactose 1-phosphate [outside]
  D-galactose 1-phosphate transport via diffusion (extracellular to periplasm), rxn08572; BiGG GAL1Ptex; also called D-galactose 1-phosphate transport via diffusion
H2O [inside] + ATP [inside] + Galactose [outside] => ADP [inside] + Phosphate [inside] + H+ [inside] + Galactose [inside]
  D-galactose transport via ABC system (periplasm), rxn08573; dG'0 -6.3 +/- 0.1 kcal/mol (eQuilibrator); MetaCyc ABC-18-RXN; BiGG GALabc, GALabcpp; Rhea 60156, 60157, 60158, 60159; also called D-Galactose ABC transport; D-galactose transport via ABC system; obsolete duplicate of rxn05162
beta D-Galactose [inside] <=> beta D-Galactose [outside]
  beta D-galactose transport via diffusion (extracellular to periplasm), rxn08574; BiGG GALBDtex; also called beta D-galactose transport via diffusion
H+ [outside] + L-Galactonate [outside] <=> H+ [inside] + L-Galactonate [inside]
  TRANS-RXN0-227.cp, rxn08576; MetaCyc TRANS-RXN0-227; BiGG GALCTNLt2pp; Rhea 28823, 28824, 28825, 28826; also called L-galactonate transport via proton symport; L-galactonate:proton symport
L-Galactonate [inside] <=> L-Galactonate [outside]
  L-galactonate transport via diffusion (extracellular to periplasm), rxn08577; BiGG GALCTNLtex; also called L-galactonate transport via diffusion
H+ [outside] + D-Galactonate [outside] <=> H+ [inside] + D-Galactonate [inside]
  TRANS-RXN-16.cp, rxn08578; MetaCyc TRANS-RXN-16; BiGG GALCTNt2pp, GALCTNt2r, GALCTNt6; Rhea 29835, 29836, 29837, 29838; also called D-galactonate transport via proton symport; D-galactonate transport via proton symport, reversible; galactonate:proton symport
D-Galactonate [inside] <=> D-Galactonate [outside]
  D-galactonate transport via diffusion (extracellular to periplasm), rxn08579; BiGG GALCTNtex; also called D-galactonate transport via diffusion
D-Mucic acid [inside] <=> D-Mucic acid [outside]
  D-galactarte transport via diffusion (extracellular to periplasm), rxn08581; MetaCyc TRANS-RXN0-203; BiGG GALCTtex; Rhea 28478, 28479, 28480, 28481; also called D-galactarte transport via diffusion; TRANS-RXN0-203.cp; Transport of D-galactarate; transport of d-galactarate (passive)
H+ [outside] + Galactose [outside] <=> H+ [inside] + Galactose [inside]
  D-galactose transport in via proton symport (periplasm), rxn08584; MetaCyc TRANS-RXN-21; BiGG GALt2, GALt2pp; Rhea 29019, 29020, 29021, 29022; also called D-galactose transport in via proton symport; D-galactosetransportinviaprotonsymport; Galactose:H+ symporter; galactose:proton symport; obsolete duplicate of rxn05566, rxn34374
Galactose [inside] <=> Galactose [outside]
  D-galactose transport via diffusion (extracellular to periplasm), rxn08585; BiGG GAL2_2, GALtex, HXT10_2, HXT11_3, HXT14, HXT9_2; Rhea 34915, 34916, 34917, 34918; also called D-galactose transport via diffusion; EX_gal_e; Galactose transporter
Phosphoenolpyruvate [inside] + Dulcose [outside] <=> Pyruvate [inside] + Galactitol 1-phosphate [inside]
  TRANS-RXN-161.cp, rxn08586; dG'0 -9.1 +/- 0.6 kcal/mol (eQuilibrator); BiGG GALTpts, GALTptspp; also called Galactitol transport via PEP:Pyr PTS; obsolete duplicate of rxn05567
Dulcose [inside] <=> Dulcose [outside]
  Galactitol transport via diffusion (extracellular to periplasm), rxn08587; BiGG GALTtex; Rhea 33143, 33144, 33145, 33146; also called Galactitol transport via diffusion
D-Galacturonate [inside] <=> D-Galacturonate [outside]
  D-galacturonate transport via diffusion (extracellular to periplasm), rxn08589; BiGG GALURtex; also called D-galacturonate transport via diffusion
2 Phosphate [inside] + D-Glucosamine phosphate [outside] <=> 2 Phosphate [outside] + D-Glucosamine phosphate [inside]
  D-Glucosamine 6-phosphate transport via phosphate antiport (periplasm), rxn08590; also called D-Glucosamine 6-phosphate transport via phosphate antiport
D-Glucosamine phosphate [inside] <=> D-Glucosamine phosphate [outside]
  D-glucosamine 6-phosphate transport via diffusion (extracellular to periplasm), rxn08591; BiGG GAM6Pt, GAM6Pt6_2pp, GAMAN6Ptex, U221; also called D-Glucosamine 6-phosphate transport via phosphate antiport; D-glucosamine 6-phosphate reversible uniport; D-glucosamine 6-phosphate transport via diffusion; Transport of D-glucosamine 6-phosphate; obsolete duplicate of rxn05568, rxn13642
Phosphoenolpyruvate [inside] + GLUM [outside] <=> Pyruvate [inside] + D-Glucosamine phosphate [inside]
  D-glucosamine transport via PEP:Pyr PTS (periplasm), rxn08592; MetaCyc TRANS-RXN-167A; BiGG GAMpts, GAMptspp; also called D-glucosamine transport via PEP:Pyr PTS; TRANS-RXN-167A.cp; mannose-specific PTS system component IIAB; mannose-specific PTS system component IIC; obsolete duplicate of rxn05569, rxn27345
GLUM [inside] <=> GLUM [outside]
  D-glucosamine transport via diffusion (extracellular to periplasm), rxn08593; BiGG GAMtex; also called D-glucosamine transport via diffusion
gamma-butyrobetaine [inside] <=> gamma-butyrobetaine [outside]
  gamma-butyrobetaine transport via diffusion (extracellular to periplasm), rxn08595; MetaCyc TRANS-RXN-497; BiGG GBBTNtex; Rhea 32835, 32836, 32837, 32838; also called gamma-butyrobetaine transport via diffusion
GDP [inside] <=> GDP [outside]
  GDP transport via diffusion (extracellular to periplasm), rxn08600; BiGG GDPtex, GDPtn; also called GDP transport; GDP transport via diffusion
H2O [inside] + D-Glucose [inside] + Ubiquinone-8 [outside] => H+ [inside] + GLCN [inside] + Ubiquinol-8 [outside]
  Glucose dehydrogenase (ubiquinone-8 as acceptor) (periplasm), rxn08608; BiGG GLCDe, GLCDpp; also called Glucose dehydrogenase (ubiquinone-8 as acceptor)
H+ [outside] + GLCN [outside] <=> H+ [inside] + GLCN [inside]
  TRANS-RXN0-209.cp, rxn08609; MetaCyc TRANS-RXN0-209; BiGG GLCNt2, GLCNt2ir, GLCNt2r, GLCNt2rpp; Rhea 28831, 28832, 28833, 28834; also called D-gluconate transport via proton symport; D-gluconate transport via proton symport, reversible; D-gluconate:proton symport; obsolete duplicate of rxn05571
GLCN [inside] <=> GLCN [outside]
  D-gluconate transport via diffusion (extracellular to periplasm), rxn08610; BiGG GLCNtex; also called D-gluconate transport via diffusion; transport of gluconate (passive)
D-Glucose [outside] + Phosphoenolpyruvate [inside] => Pyruvate [inside] + D-glucose-6-phosphate [inside]
  D-glucose transport via PEP:Pyr PTS (periplasm), rxn08612; dG'0 -10.6 +/- 0.2 kcal/mol (eQuilibrator); BiGG GLCpts, GLCptspp; also called D-glucose transport via PEP:Pyr PTS; Glucose-phosphotransferase (PTS) system; mannitol-specific PTS system IIA component; mannitol-specific PTS system IIBC component; obsolete duplicate of rxn05226
D-Glucarate [inside] <=> D-Glucarate [outside]
  D-glucarate transport via diffusion (extracellular to periplasm), rxn08614; BiGG GLCRtex; also called D-glucarate transport via diffusion; transport of d-glucarate (passive)
D-Glucose [outside] + H+ [outside] <=> D-Glucose [inside] + H+ [inside]
  D-glucose transport in via proton symport (periplasm), rxn08616; MetaCyc RXN0-7077; BiGG GLCt2, GLCt2pp; Rhea 69556, 69557, 69558, 69559; also called D-glucose transport in via proton symport; D-glucose:proton symport; D-glucosetransportinviaprotonsymport; obsolete duplicate of rxn05573
D-Glucose [inside] <=> D-Glucose [outside]
  glucose transport via diffusion (extracellular to periplasm), rxn08617; MetaCyc TRANS-RXN0-574; BiGG GAL2_1, GLCt1, GLCtex, GLCtexi, GLCtv, HXT10_1; Rhea 60376, 60377, 60378, 60379; also called D-glucoseMaltotriose transport via diffusion irreversible; EX_glc_e; Galactose transporter; glucose transport
D-Glucuronate 1-phosphate [inside] <=> D-Glucuronate 1-phosphate [outside]
  D-glucuronate 1-phosphate transport via diffusion (extracellular to periplasm), rxn08621; BiGG GLCUR1Ptex; also called D-glucuronate 1-phosphate transport via diffusion
Glucuronate [inside] <=> Glucuronate [outside]
  D-glucuronat transport via diffusion (extracellular to periplasm), rxn08623; BiGG GLCURtex; also called D-glucuronat transport via diffusion
L-Glutamine [inside] <=> L-Glutamine [outside]
  L-glutamine transport via diffusion (extracellular to periplasm), rxn08625; MetaCyc TRANS-RXN-233; BiGG GLNtex; also called EX_gln_L_e; L-glutamine transport via diffusion; TRANS-RXN-231.cm; TRANS-RXN-233.cd
L-Glutamate [outside] + GABA [inside] <=> L-Glutamate [inside] + GABA [outside]
  TRANS-RXN-261.cp, rxn08628; MetaCyc TRANS-RXN-261; BiGG GLUABUTt7, GLUABUTt7pp; Rhea 28919, 28920, 28921, 28922; also called 4-aminobutyrate/glutamate antiport; Glutamate:gamma-aminobutyrate antiporter, irreversible; Glutamate:gamma-aminobutyrate antiporterirreversible; L-glutamate:4-aminobutanoate antiport
L-Glutamate [outside] + H+ [outside] <=> L-Glutamate [inside] + H+ [inside]
  L-glutamate transport via proton symport, reversible (periplasm), rxn08631; dG'0 0.0 +/- 1.1 kcal/mol (Group contribution); BiGG AGC1_1, GLUt2, GLUt2m, GLUt2n, GLUt2r, GLUt2rpp; also called Amino acid transporter (glu-L); L-glutamate reversible transport via proton symport; L-glutamate transport in via proton symport; L-glutamate transport in/out via proton symporter; obsolete duplicate of rxn05297, rxn09751, rxn09813, rxn13303, rxn34378
L-Glutamate [outside] + Na+ [outside] <=> L-Glutamate [inside] + Na+ [inside]
  Na+/glutamate symport (periplasm), rxn08632; BiGG GLUt4, GLUt4i, GLUt4pp; Rhea 29031, 29032, 29033, 29034; also called Glutamate:Na+ symporter; Na+/glutamate symport; obsolete duplicate of rxn05298, rxn34377, rxn34501
L-Glutamate [inside] <=> L-Glutamate [outside]
  L-glutamate transport via diffusion (extracellular to periplasm), rxn08633; dG'0 0.0 +/- 1.1 kcal/mol (Group contribution); MetaCyc TRANS-RXN-211, TRANS-RXN-232, TRANS-RXN-234; BiGG AGP1_1, AGP3_1, DIP5_1, GAP1_1, GLUt7m, GLUtex; Rhea 66336, 66337, 66338, 66339; also called EX_glu_L_e; General amino acid permease AGP1; Glutamate transport (uniporter); JM_Cre_612
D-Glyceraldehyde [inside] <=> D-Glyceraldehyde [outside]
  Glyceraldehyde transport via diffusion (extracellular to periplasm), rxn08635; dG'0 0.0 +/- 1.0 kcal/mol (Group contribution); BiGG GLYALDt, GLYALDtex, GLYALDtpp; also called Glyceraldehyde facilitated diffusion; Glyceraldehyde transport via diffusion
D-Glyceraldehyde [outside] <=> D-Glyceraldehyde [inside]
  Glyceraldehyde facilitated diffusion (periplasm), rxn08636; dG'0 0.0 +/- 1.0 kcal/mol (Group contribution); BiGG GLYALDt, GLYALDtex, GLYALDtpp; also called Glyceraldehyde facilitated diffusion; Glyceraldehyde transport via diffusion; obsolete duplicate of rxn08635, rxn10164, rxn38744
BET [inside] <=> BET [outside]
  Glycine betaine transport via diffusion (extracellular to periplasm), rxn08639; MetaCyc TRANS-RXN0-490; BiGG GLYBtex; Rhea 28943, 28944, 28945, 28946; also called Glycine betaine transport via diffusion; TRANS-RXN0-490.ce; transport of betaine (passive)
Glycerol 2-phosphate [inside] <=> Glycerol 2-phosphate [outside]
  Glycerol-2-phosphate transport via diffusion (extracellular to periplasm), rxn08640; dG'0 0.0 +/- 1.1 kcal/mol (Group contribution); BiGG GLYC2Ptex; also called Glycerol-2-phosphate transport via diffusion
Phosphate [inside] + Glycerol-3-phosphate [outside] <=> Phosphate [outside] + Glycerol-3-phosphate [inside]
  TRANS-RXN-22.cp, rxn08642; MetaCyc TRANS-RXN-22; BiGG GLYC3Pt6, GLYC3Pt6pp; Rhea 29015, 29016, 29017, 29018; also called Glycerol-3-phosphate : phosphate antiporter; glycerol-3-phosphate:phosphate antiport
Glycerol-3-phosphate [inside] <=> Glycerol-3-phosphate [outside]
  Glycerol-3-phosphate transport via diffusion (extracellular to periplasm), rxn08643; dG'0 0.0 +/- 1.1 kcal/mol (Group contribution); BiGG GLYC3Ptex, GLYC3Ptm, U152; Rhea 34967, 34968, 34969, 34970; also called Glycerol-3-phosphate transport via diffusion; Transport of sn-glycerol 3-phosphate; glycerol 3-phosphate transport; glycerol-3-phosphatase transporter
H+ [outside] + Glycerate [outside] <=> H+ [inside] + Glycerate [inside]
  D-glycerate transport via proton symport, reversible (periplasm), rxn08644; dG'0 0.0 +/- 0.9 kcal/mol (Group contribution); MetaCyc TRANS-RXN0-523; BiGG GLYCAt2rpp, GLYCRt2; also called D-glycerate transp or t (proton symp or t); D-glycerate transport (proton symport); D-glycerate transport via proton symport, reversible; D-glycerate:proton symport
Glycerate [inside] <=> Glycerate [outside]
  D-glycerate transport via diffusion (extracellular to periplasm), rxn08645; dG'0 0.0 +/- 0.9 kcal/mol (Group contribution); MetaCyc TRANS-RXN0-523; BiGG GLYCAtex, GLYCRt; also called D-glycerate transport via diffusion; Glyceric acid transporter; Transport of D-glycerate
H+ [outside] + Glycolate [outside] <=> H+ [inside] + Glycolate [inside]
  TRANS-RXN-105.cp, rxn08651; dG'0 0.0 +/- 0.5 kcal/mol (Group contribution); MetaCyc TRANS-RXN-105; BiGG GLYCLTt2r, GLYCLTt2rpp; Rhea 29411, 29412, 29413, 29414; also called Glycolate transport via proton symport; glycolate transport via proton symport, reversible; glycolate:proton symport; obsolete duplicate of rxn05470
Glycolate [outside] + Na+ [outside] <=> Glycolate [inside] + Na+ [inside]
  glycolate transport via sodium symport (periplasm), rxn08652; MetaCyc RXN0-5111; BiGG GLYCLTt4pp; also called glycolate transport via sodium symport; glycolate:Na+ symport
Glycolate [inside] <=> Glycolate [outside]
  glycolate transport via diffusion (extracellular to periplasm), rxn08653; dG'0 0.0 +/- 0.5 kcal/mol (Group contribution); BiGG GLYCLTtex; Rhea 29447, 29448, 29449, 29450; also called RXN0-5111.cp; glycolate transport via diffusion; nk; transport of glycolate (passive)
Glycerol [inside] <=> Glycerol [outside]
  glycerol transport via diffusion (extracellular to periplasm), rxn08654; dG'0 0.0 +/- 1.3 kcal/mol (Group contribution); MetaCyc TRANS-RXN-131; BiGG FPS1, GLYCt, GLYCt5, GLYCtex, GLYCtpp; Rhea 29675, 29676, 29677, 29678; also called RXN0-1683; TRANS-RXNBWI-115506; glycerol transport; glycerol transport in/out via diffusion reversible; obsolete duplicate of rxn05581, rxn08658, rxn32260, rxn38745
Glycerol [inside] <=> Glycerol [outside]
  glycerol transport, rxn08658; dG'0 0.0 +/- 1.3 kcal/mol (Group contribution); MetaCyc TRANS-RXN-131; BiGG FPS1, GLYCt, GLYCt5, GLYCtex, GLYCtpp; Rhea 29675, 29676, 29677, 29678; also called RXN0-1683; TRANS-RXNBWI-115506; glycerol transport in/out via diffusion reversible; glycerol transport via channel; obsolete duplicate of rxn05581, rxn08654, rxn32260, rxn38745
Glycine [outside] + Na+ [outside] <=> Glycine [inside] + Na+ [inside]
  glycine transport in via sodium symport (periplasm), rxn08661; BiGG GLYt4, GLYt4pp, GLYt4r, GLYt7; Rhea 68228, 68229, 68230, 68231; also called Neutral amino acid transporter (gly); glycine reversible transport via sodium symport; glycine transport in via sodium symport
Glycine [inside] <=> Glycine [outside]
  Glycine transport via diffusion (extracellular to periplasm), rxn08662; dG'0 0.0 +/- 0.7 kcal/mol (Group contribution); MetaCyc TRANS-RXN0-537; BiGG GLYtex, U117; Rhea 70715, 70716, 70717, 70718; also called EX_gly_e; Glycine transport via diffusion; Glycine transporter; R_TCX1; obsolete duplicate of rxn05218, rxn13111, rxn31188
GMP [inside] <=> GMP [outside]
  GMP transport via diffusion (extracellular to periplasm), rxn08664; MetaCyc TRANS-RXN0-565; BiGG GMPtex; also called GMP transport; GMP transport via diffusion; export of GMP
H+ [outside] + Guanosine [outside] <=> H+ [inside] + Guanosine [inside]
  guanosine transport in via proton symport (periplasm), rxn08671; MetaCyc TRANS-RXN-474; BiGG GSNt2, GSNt2m, GSNt2pp, GSNt2r, U175, U192; also called Guanosine ion-coupled transport; Transport of guanosine; guanosine transport in via proton symport; guanosine transport via proton symport; obsolete duplicate of rxn05204, rxn09747
Guanosine [inside] <=> Guanosine [outside]
  guanosine transport via diffusion (extracellular to periplasm), rxn08672; BiGG GSNtex; also called EX_gsn_e; guanosine transport via diffusion
Oxidized glutathione [inside] <=> Oxidized glutathione [outside]
  glutathione (ox) transport via diffusion (extracellular to periplasm), rxn08674; BiGG GTHOXtex, GTHOXti, U224; also called Transport of oxidized glutathione; glutathione (ox) transport via diffusion; oxidized glutathione irreversible uniport
GSH [inside] <=> GSH [outside]
  glutathione transport via diffusion (extracellular to periplasm), rxn08677; BiGG GTHRDt2, GTHRDtex; also called TRANS-RXNBWI-115404.ce; glutathione transport; glutathione transport via diffusion
GTP [inside] <=> GTP [outside]
  GTP transport via diffusion (extracellular to periplasm), rxn08680; BiGG GTPtex; also called GTP transport via diffusion; Nucleoside transport (GTP); TRANS-RXNAVI-26358.ce
H+ [outside] + Guanine [outside] <=> H+ [inside] + Guanine [inside]
  guanine transport in via proton symport (periplasm), rxn08681; MetaCyc TRANS-RXN0-578; BiGG FCY21_3, FCY22_3, FCY2_3, GUAt2, GUAt2pp, GUAt2r; also called Guanine ion-coupled transport; Purine-cytosine permease FCY2; guanine reversible transport via proton symport; guanine transport in via proton symport; obsolete duplicate of rxn05203
Guanine [inside] <=> Guanine [outside]
  Guanine transport via diffusion (extracellular to periplasm), rxn08682; MetaCyc TRANS-RXN0-578; BiGG GUAt, GUAtex, GUAti, GUAtm, GUAtpp; also called EX_gua_e; Guanine transport; Guanine transport via diffusion; Guaninetransport
Guanine [outside] <=> Guanine [inside]
  Guanine transport via diffusion (periplasm), rxn08683; MetaCyc TRANS-RXN0-578; BiGG GUAt, GUAtex, GUAti, GUAtm, GUAtpp; also called EX_gua_e; Guanine transport; Guanine transport via diffusion; Guaninetransport; obsolete duplicate of rxn08682, rxn09746, rxn10142, rxn33172, rxn33177
H2O2 [inside] <=> H2O2 [outside]
  hydrogen peroxide transport via diffusion (external), rxn08685; dG'0 0.0 +/- 0.0 kcal/mol (Group contribution); MetaCyc TRANS-RXN-284, TRANS-RXN0-572; BiGG H2O2tex, H2O2tn; also called R_Intracellular_H2O2_transport; diffusion of hydrogen peroxide across the inner membrane; diffusion of hydrogen peroxide across the outer membrane; hydrogen peroxide transport
H2O [inside] <=> H2O [outside]
  H2O transport via diffusion (extracellular to periplasm), rxn08686; dG'0 0.0 +/- 0.0 kcal/mol (Group contribution); MetaCyc RXN-22387, TRANS-RXN-145, TRANS-RXN0-547, TRANS-RXN0-603; BiGG H2Ot, H2Ot5, H2Oter, H2Otex, H2Otm, H2Otn; Rhea 29667, 29668, 29669, 29670; also called EX_h2o_e; H2O transport; H2O transport via diffusion; H2Otransportviadiffusion; obsolete duplicate of rxn05319, rxn08687, rxn09643, rxn09745, rxn09812, rxn09838, rxn09874, rxn31175, rxn33306, rxn34181
H2O [outside] <=> H2O [inside]
  TRANS-RXN-145.cp, rxn08687; dG'0 0.0 +/- 0.0 kcal/mol (Group contribution); MetaCyc RXN-22387, TRANS-RXN-145, TRANS-RXN0-547, TRANS-RXN0-603; BiGG H2Ot, H2Ot5, H2Oter, H2Otex, H2Otm, H2Otn; Rhea 29667, 29668, 29669, 29670; also called EX_h2o_e; H2O transport; H2O transport via diffusion; H2Otransportviadiffusion; obsolete duplicate of rxn05319, rxn08686, rxn09643, rxn09745, rxn09812, rxn09838, rxn09874, rxn31175, rxn33306, rxn34181
H2S [inside] <=> H2S [outside]
  h2s transport (periplasm), rxn08689; dG'0 0.0 +/- 0.0 kcal/mol (Group contribution); MetaCyc TRANS-RXN-310; BiGG H2St, H2St1, H2St1pp, H2Stex; also called JM_Cre_673; h2s transport; h2s transport (diffusion); h2s transport via diffusion
H2S [inside] <=> H2S [outside]
  h2s transport via diffusion (extracellular to periplasm), rxn08690; dG'0 0.0 +/- 0.0 kcal/mol (Group contribution); MetaCyc TRANS-RXN-310; BiGG H2St, H2St1, H2St1pp, H2Stex; also called JM_Cre_673; h2s transport; h2s transport (diffusion); h2s transport via diffusion; obsolete duplicate of rxn08689, rxn10541, rxn29732, rxn32852, rxn34076, rxn38729
H2 [inside] <=> H2 [outside]
  hydrogen transport via diffusion (extracellular to periplasm), rxn08691; dG'0 0.0 +/- 0.0 kcal/mol (Group contribution); BiGG H2td, H2tex, H2tpp; also called EX_h2_e; hydrogen transport; hydrogen transport diffusion; hydrogen transport via diffusion
H2 [outside] <=> H2 [inside]
  hydrogen transport diffusion (periplasm), rxn08692; dG'0 0.0 +/- 0.0 kcal/mol (Group contribution); BiGG H2td, H2tex, H2tpp; also called EX_h2_e; hydrogen transport; hydrogen transport diffusion; hydrogen transport via diffusion; obsolete duplicate of rxn08691, rxn10542, rxn34227, rxn34505
H+ [outside] + 3-Coumaric acid [outside] <=> H+ [inside] + 3-Coumaric acid [inside]
  Transport of 3-hydroxy-trans-cinnamate, rxn08701; MetaCyc TRANS-RXN0-457; BiGG HCINNMt2r, HCINNMt2rpp; also called 3-hydroxycinnamate:proton symport; 3-hydroxycinnamic acid transport via proton symport, reversible
3-Coumaric acid [inside] <=> 3-Coumaric acid [outside]
  3-hydroxycinnamic acid transport via diffusion (extracellular to periplasm), rxn08702; BiGG HCINNMtex; also called 3-hydroxycinnamic acid transport via diffusion
Palmitate [inside] <=> Palmitate [outside]
  Hexadecanoate transport via facilitated irreversible diffusion (extracellular to periplasm), rxn08704; BiGG FA160tp, HDCAt, HDCAtex, HDCAtexi, U209; Rhea 45256, 45257, 45258, 45259; also called Hexadecanoate (n-C16:0) transport in via uniport; Hexadecanoate transport via diffusion; Hexadecanoate transport via facilitated irreversible diffusion; Transport of fatty acids
hexadecenoate [inside] <=> hexadecenoate [outside]
  Hexadecenoate transport via facilitated irreversible diffusion (extracellular to periplasm), rxn08705; BiGG FA161tp, HDCEAt, HDCEAtexi; also called Hexadecenoate transport via facilitated irreversible diffusion; fatty acid transport; fatty acid transport (16:1(9Z)); hexadecenoate (n-C16:1) transport in via uniport
H+ [outside] + Hexanoate [outside] <=> H+ [inside] + Hexanoate [inside]
  hexanoate transport via proton symport, reversible (periplasm), rxn08714; dG'0 0.0 +/- 1.1 kcal/mol (Group contribution); BiGG HEXt2rpp; also called Hexanoic acid transport via proton symport; hexanoate transport via proton symport, reversible
H2O [inside] + ATP [inside] + Hg2+ [inside] => ADP [inside] + Phosphate [inside] + H+ [inside] + Hg2+ [outside]
  Mercury (Hg+2) ABC transporter (periplasm), rxn08715; dG'0 -6.3 +/- 0.1 kcal/mol (eQuilibrator); BiGG HG2abcpp; also called Mercury (Hg+2) ABC transporter
H+ [outside] + Hg2+ [inside] <=> H+ [inside] + Hg2+ [outside]
  mercury (Hg+2) transport out via proton antiport (periplasm), rxn08716; BiGG HG2t3pp; also called mercury (Hg+2) transport out via proton antiport
Hg2+ [inside] <=> Hg2+ [outside]
  mercury (Hg+2) transport via diffusion (extracellular to periplasm), rxn08717; BiGG HG2tex, HGt; Rhea 32815, 32816, 32817, 32818; also called TRANS-RXNAVI-27772.ce; mercury (Hg+2) transport via diffusion; mercury transp or t; mercury transport; obsolete duplicate of rxn05586
H+ [outside] + L-Histidine [outside] <=> H+ [inside] + L-Histidine [inside]
  L-histidine reversible transport via proton symport (periplasm), rxn08719; MetaCyc RXN-14653; BiGG AGP1_5, GAP1_9, HIP1, HISt2, HISt2m, HISt2r; Rhea 37047, 37048, 37049, 37050; also called Amino acid transporter (his-L); General amino acid permease AGP1; L-histidine reversible transport via proton symport; L-histidine transport in via proton symport; obsolete duplicate of rxn05299, rxn09744, rxn34384
L-Histidine [inside] <=> L-Histidine [outside]
  L-histidine transport via diffusion (extracellular to periplasm), rxn08721; BiGG HIStex; also called EX_his_L_e; L-histidine transport via diffusion
H+ [outside] + L-Homoserine [inside] <=> H+ [inside] + L-Homoserine [outside]
  TRANS-RXN-242.cp, rxn08722; dG'0 0.0 +/- 1.0 kcal/mol (Group contribution); MetaCyc TRANS-RXN-242; BiGG HOMt, HOMt2pp; Rhea 29003, 29004, 29005, 29006; also called Homoserine efflux; L-homoserine:proton antiport; L-homoserineserine efflux via proton symport
L-Homoserine [inside] <=> L-Homoserine [outside]
  L-homoserine transport via diffusion (extracellular to periplasm), rxn08723; dG'0 0.0 +/- 1.0 kcal/mol (Group contribution); BiGG HOMtex; also called L-homoserine transport via diffusion
H+ [outside] + Dihydro-3-coumaric acid [outside] <=> H+ [inside] + Dihydro-3-coumaric acid [inside]
  TRANS-RXN-61.cp, rxn08725; MetaCyc TRANS-RXN-61; BiGG HPPPNt2r, HPPPNt2rpp; Rhea 28907, 28908, 28909, 28910; also called 3-(3-hydroxyphenyl)propanoate:proton symport; 3-(3-hydroxyphenyl)propionate transport via proton symport, reversible
Dihydro-3-coumaric acid [inside] <=> Dihydro-3-coumaric acid [outside]
  3-(3-hydroxyphenyl)propionate transport via diffusion (extracellular to periplasm), rxn08726; BiGG HPPPNtex; also called 3-(3-hydroxyphenyl)propionate transport via diffusion
H+ [inside] <=> H+ [outside]
  proton transport via diffusion (extracellular to periplasm), rxn08730; dG'0 0.0 +/- 0.0 kcal/mol (Group contribution); MetaCyc RXN-12351, RXN-14452, RXN0-1565, RXN0-1682, RXN0-1684, RXN0-1701; BiGG Htex; Rhea 34979, 34980, 34981, 34982; also called EX_h_e; RXN-12351.cp; R_TCM21; R_TCP22
Hexanoate [inside] <=> Hexanoate [outside]
  Hexanoate transport via diffusion (extracellular to periplasm), rxn08732; dG'0 0.0 +/- 1.1 kcal/mol (Group contribution); BiGG HXAtex; also called Hexanoate transport via diffusion
HYXN [inside] <=> HYXN [outside]
  Hypoxanthine transport via diffusion (extracellular to periplasm), rxn08737; MetaCyc TRANS-RXN0-562, TRANS-RXN0-579; BiGG HYXNt, HYXNtex, HYXNtpp; also called EX_hxan_e; Hypoxanthine transport; Hypoxanthine transport via diffusion; Hypoxanthinetransport
HYXN [outside] <=> HYXN [inside]
  Hypoxanthine transport (periplasm), rxn08738; MetaCyc TRANS-RXN0-562, TRANS-RXN0-579; BiGG HYXNt, HYXNtex, HYXNtpp; also called EX_hxan_e; Hypoxanthine transport; Hypoxanthine transport via diffusion; Hypoxanthinetransport; obsolete duplicate of rxn08737, rxn10143
L-Idonate [inside] <=> L-Idonate [outside]
  L-idonate transport via diffusion (extracellular to periplasm), rxn08743; BiGG IDONtex; also called L-idonate transport via diffusion
H+ [outside] + L-Isoleucine [outside] <=> H+ [inside] + L-Isoleucine [inside]
  L-isoleucine reversible transport via proton symport (periplasm), rxn08746; dG'0 0.0 +/- 1.3 kcal/mol (Group contribution); BiGG AGP1_6, BAP2_2, BAP3_2, GAP1_10, ILEt2, ILEt2r; also called Branched chain amino acid:H+ symporter (Isoleucine); L-isoleucine reversible transport via proton symport; L-isoleucine transport in via proton symport; L-isoleucine transport out via proton symport; obsolete duplicate of rxn05244, rxn13322, rxn34385, rxn34507
L-Isoleucine [inside] <=> L-Isoleucine [outside]
  L-isoleucine transport via diffusion (extracellular to periplasm), rxn08747; dG'0 0.0 +/- 1.3 kcal/mol (Group contribution); BiGG ILEtex, ILEtmi; also called EX_ile_L_e; Isoleucine transport; L-isoleucine transport via diffusion
IMP [inside] <=> IMP [outside]
  IMP transport via diffusion (extracellular to periplasm), rxn08749; MetaCyc TRANS-RXN0-566; BiGG IMPtex; also called IMP transport via diffusion; export of IMP
H+ [inside] + indol [inside] <=> H+ [outside] + indol [outside]
  TRANS-RXN-142.cp, rxn08750; MetaCyc TRANS-RXN-142; BiGG INDOLEt2, INDOLEt2pp, INDOLEt2r, INDOLEt2rpp; Rhea 29227, 29228, 29229, 29230; also called Indole transport via proton symport, irreversible; Indole transport via proton symport, reversible; indole:proton symport
indol [inside] <=> indol [outside]
  Indole transport via diffusion (extracellular to periplasm), rxn08751; MetaCyc TRANS-RXN0-563; BiGG INDOLEtex; also called Indole transport via diffusion; indole diffusion
L-Inositol [outside] + Na+ [outside] <=> L-Inositol [inside] + Na+ [inside]
  Na+/myo-inositol symporter (periplasm), rxn08752; BiGG INOSTt4pp; also called Na+/myo-inositol symporter
H+ [outside] + Inosine [outside] <=> H+ [inside] + Inosine [inside]
  TRANS-RXN-108G.cp, rxn08753; MetaCyc TRANS-RXN-108G; BiGG INSt2, INSt2pp, INSt2r, INSt2rpp, U177, U194; Rhea 29963, 29964, 29965, 29966; also called Transport of inosine; inosine transport in via proton symport; inosine transport in via proton symport, reversible; inosine:proton symport; obsolete duplicate of rxn05316
Inosine [inside] <=> Inosine [outside]
  inosine transport via diffusion (extracellular to periplasm), rxn08754; BiGG INStex; also called inosine transport via diffusion
L-Inositol [inside] <=> L-Inositol [outside]
  inositol transport via diffusion (extracellular to periplasm), rxn08755; BiGG INSTtex; Rhea 32867, 32868, 32869, 32870; also called TRANS-RXNBWI-115664.ce; inositol transport via diffusion